NEBL: innate immunity interactions
Curated in InnateDB. Organism: Homo sapiens.

ACTN3 interacts with NEBL (physical association). two hybrid, PMID 25416956